Pathway figure: Hexosamine biosynthetic pathway (HBP) and glycosylated EMT targets
Paper: Hijacking the Hexosamine Biosynthetic Pathway to Promote EMT-Mediated Neoplastic Phenotypes. Kekoa Taparra, et al. Front Oncol. 2016;6:85. PMC4834358, F2
Text mining of the figure suggests these Homo sapiens genes: CDH1, CDH2, SMO, SNAI1, CTNNB1
Text mining of the figure suggests these Mus musculus genes: ac, Cdh1, Cdh2, Smo, Snai1, Myc, Ctnnb1

Caption: The hexosamine biosynthetic pathway (HBP) and glycosylated EMT targets. (A) First, the rate limiting enzyme of the HBP, glutamine:fructose-6-phosphate transaminase (GFAT), uses glutamine (Gln) as an amine donor to convert Fru-6P into glucosamine-6-P (GlcN-6P). Second, glucosamine-phosphate N-acetyltransferase (GNPNAT) N-acetylates GlcN-6P in an acetyl-CoA-mediated reaction to form N-acetylglucosamine-6-P (GlcNAc-6P). Third, phosphoglucomutase (PGM) isomerizes GlcNAc-6P to the highly active GlcNAc-1P. The final step is catalyzed by UDP–N-acetylglucosamine pyrophosphorylase (UAP1) and charges GlcNAc-1P with UDP to form uridine-5′-diphosphate-N-acetylglucosamine (UDP–GlcNAc). (B) UDP–GlcNAc (depicted as a blue square) is essential for N-glycosylation processing and elongation. One critical pivot point includes the branching of complex N-glycans. Inhibiting this process with a bisecting GlcNAc is associated with tumor suppressive phenotypes. In contrast, cancers have aberrant expression of glycosyltransferases responsible for branching and elongating complex N-glycans. (C) Many of the proteins commonly associated with promoting EMT are modified by glycans containing GlcNAc and are found on the cell surface. Hyaluronan, a glycosaminoglycan, is also found extracellularly and is a polymer of glucuronic acid and N-acetylglucosamine. Many nuclear, cytoplasmic and mitochondrial proteins are modified by monosaccharides of O-linked N-acetylglucosamine (O-GlcNAc), including many transcription factors, which appear to be stabilized by glycosylation (). Numerous studies have identified various cancers with elevated levels of pan-O-GlcNAcylation ().
